4-aminobenzoate biosynthesis I (MetaCyc pathway; reactions matched in BKMS-react)

1. chorismate + L-glutamine = 4-amino-4-deoxychorismate + L-glutamate
   enzyme: aminodeoxychorismate synthase (EC 2.6.1.85) [Saccharomyces cerevisiae S288C ABZ1; Escherichia coli K-12 pabA, pabB; Arabidopsis thaliana ADCS; Bacillus subtilis subsp. subtilis str. 168 pabA, pabB]
   note: two-step reaction (see R00256 + R05552); natural substrates
   ids: KEGG R01716; MetaCyc PABASYN-RXN; SABIO-RK 1828; BRENDA BR47979
2. 4-amino-4-deoxychorismate = 4-aminobenzoate + pyruvate
   enzyme: aminodeoxychorismate lyase (EC 4.1.3.38) [Saccharomyces cerevisiae S288C ABZ2; Escherichia coli K-12 pabC; Arabidopsis thaliana DAAT; Bacillus subtilis subsp. subtilis str. 168 pabC]
   note: ADC Lyase, PabC   see R01716; natural substrates
   ids: KEGG R05553; MetaCyc ADCLY-RXN; BRENDA BR47975
Gene names in square brackets are Swiss-Prot proteins with that EC number.